Operon: glmY
Organism: Escherichia coli K-12 MG1655
Source: RegulonDB 14.5
Location: 2691157-2691340, reverse strand
Promoter sequences: the transcription start is the capital letter

Genes in order:
1. glmY (b4441): small regulatory RNA GlmY

Transcription units:
- glmY, from promoter glmYp1 (sigma54), start 0 from glmY, sequence ataatcagtacgttaccaaactattttctttattggcacagttactgcataatagtaaccAgtggctcattcaccgactta; activated by GlrR-phosphorylated, IHF; ends at a mapped terminator. Strong evidence, PMID 14602901, 20965974, 19843219.
- glmY, from promoter glmYp2 (sigma70), start 0 from glmY, sequence ataatcagtacgttaccaaactattttctttattggcacagttactgcataatagtaaccAgtggctcattcaccgactta; ends at a mapped terminator. Strong evidence, PMID 14602901, 20965974, 19843219.
